Organism: Homo sapiens
Cofactors: FAD
EC: 1.3.3.4

Function
Catalyzes the 6-electron oxidation of protoporphyrinogen-IX to form protoporphyrin-IX.

Reactions catalysed
Protoporphyrinogen IX + 3 Oxygen => Protoporphyrin IX + 3 Hydrogen peroxide

Enzyme or complex: Protoporphyrinogen oxidase (PPOX, UniProt P50336)